Reaction: (25R)-cholest-5-en-3beta,7alpha,26-triol + 2 H(+) + 2 O2 + 2 NADPH = 2 NADP(+) + 3beta,7alpha-Dihydroxy-5-cholestenoate + 3 H2O
Mass and charge balanced.
Compounds:
- (25R)-cholest-5-en-3beta,7alpha,26-triol (MNXM1104086; chebi:76592), C27H46O3, charge 0, SMILES C[C@@H](CO)CCC[C@@H](C)[C@H]1CC[C@H]2[C@@H]3[C@H](O)C=C4C[C@@H](O)CC[C@]4(C)[C@H]3CC[C@]12C
- H(+) (MNXM1; mnx:PROTON), H, charge 1, SMILES [H+]
- O2 (MNXM735438; chebi:15379), O2, charge 0, SMILES O=O
- NADPH (MNXM738702; chebi:57783), C21H26N7O17P3, charge -4, SMILES NC(=O)C1=CN([C@@H]2O[C@H](COP(=O)([O-])OP(=O)([O-])OC[C@H]3O[C@@H](N4C=NC5=C4N=CN=C5N)[C@H](OP(=O)([O-])[O-])[C@@H]3O)[C@@H](O)[C@H]2O)C=CC1
- NADP(+) (MNXM5; chebi:58349), C21H25N7O17P3, charge -3, SMILES NC(=O)C1=CC=C[N+]([C@@H]2O[C@H](COP(=O)([O-])OP(=O)([O-])OC[C@H]3O[C@@H](N4C=NC5=C4N=CN=C5N)[C@H](OP(=O)([O-])[O-])[C@@H]3O)[C@@H](O)[C@H]2O)=C1
- 3beta,7alpha-Dihydroxy-5-cholestenoate (MNXM6853; chebi:81015), C27H44O4, charge 0, SMILES CC(CCC[C@@H](C)[C@H]1CC[C@H]2[C@@H]3[C@H](O)C=C4C[C@@H](O)CC[C@]4(C)[C@H]3CC[C@]12C)C(=O)O
- H2O (WATER; mnx:WATER), H2O, charge 0, SMILES [H]O[H]

The same reaction in each source database:
- BiGG: 3 H2O H2O + 2 Nicotinamide adenine dinucleotide phosphate + 3beta,7alpha-dihydroxy-5-cholestenoate = H+ + 2 Nicotinamide adenine dinucleotide phosphate - reduced + 2 O2 O2 + 7-alpha,27-Dihydroxycholesterol

Names: RE2632

Source identifiers: BiGG RE2632C, BiGG RE2632M
MetaNetX MNXR103705
